Ortholog: type III effector protein XopD
KEGG ortholog K18879
Symbol: xopD

Pathways:
  Plant-pathogen interaction (map04626)

Cross-references:
  COG: COG5160

References:
  Kim JG et al. Comparative analysis of the XopD type III secretion (T3S) effector family in plant pathogenic bacteria. Mol Plant Pathol 12:715-30 (2011) PMID:21726373
